MNXR205054: reaction in the MetaNetX namespace

Reaction: H(+) (MNXM1) [side 1] + ADP (MNXM40333) [side 1] + (6Z,9Z,12Z,15Z,18Z,21Z)-tetracosahexaenoate (MNXM739437) [side 2] + phosphate (MNXM9) [side 1] = ATP (MNXM3) [side 1] + (6Z,9Z,12Z,15Z,18Z,21Z)-tetracosahexaenoate (MNXM739437) [side 1] + H2O (WATER) [side 1]
Mass and charge balanced. Transport between compartments.
Compounds:
- H(+) (MNXM1; mnx:PROTON), H, charge 1, SMILES [H+]
- ADP (MNXM40333; chebi:456216), C10H12N5O10P2, charge -3, SMILES NC1=NC=NC2=C1N=CN2[C@@H]1O[C@H](COP(=O)([O-])OP(=O)([O-])[O-])[C@@H](O)[C@H]1O
- (6Z,9Z,12Z,15Z,18Z,21Z)-tetracosahexaenoate (MNXM739437; chebi:77202), C24H35O2, charge -1, SMILES CC/C=C\C/C=C\C/C=C\C/C=C\C/C=C\C/C=C\CCCCC(=O)[O-]
- phosphate (MNXM9; chebi:43474), HO4P, charge -2, SMILES [H]OP(=O)([O-])[O-]
- ATP (MNXM3; chebi:30616), C10H12N5O13P3, charge -4, SMILES NC1=NC=NC2=C1N=CN2[C@@H]1O[C@H](COP(=O)([O-])OP(=O)([O-])OP(=O)([O-])[O-])[C@@H](O)[C@H]1O
- H2O (WATER; mnx:WATER), H2O, charge 0, SMILES [H]O[H]

The same reaction in each source database:
- VMH HMR_0375: Water [cytosol] + ATP [cytosol] + tetracosahexaenoic acid, n-3 [cytosol] => h [cytosol] + ADP [cytosol] + hydrogenphosphate [cytosol] + tetracosahexaenoic acid, n-3 [extracellular]
